Relations of Homo sapiens SNORD76 in Comparative Toxicogenomics Database, through Pathway Commons

SNORD76 is affected by 17beta-estradiol [PMID 31614463]; cisplatin [PMID 27392435]; valproic acid [PMID 29154799].